Data on one enzyme class from the literature (BRENDA) (part 5 of 9)

kcat:
- 0.000667 s-1 for ATP (ATPase rate per unit mass of chaperonin, in the absence of K+, only alpha subunits); Thermoplasma acidophilum [Gutsche 2000]
- 0.00183 s-1 for ATP (ATPase rate per unit mass of chaperonin, in the absence of K+, alpha,beta subunits); Thermoplasma acidophilum [Gutsche 2000]
- 0.002 s-1 for ATP (ATPase rate per unit mass of chaperonin, 100 mM KCl, only alpha subunits); Thermoplasma acidophilum [Gutsche 2000]
- 0.003 s-1 for ATP (20°C); Rhizobium leguminosarum [George 2004]
- 0.0055 s-1 for ATP (ATPase rate per unit mass of chaperonin, 100 mM KCl, alpha,beta subunits); Thermoplasma acidophilum [Gutsche 2000]
- 0.009 s-1 for ATP (20°C); Rhizobium leguminosarum [George 2004]
- 0.012 s-1 for ATP (one CCT ring); Bos taurus [Kafri 2003]
- 0.014 s-1 for ATP (20°C); Rhizobium leguminosarum [George 2004]
- 0.018 s-1 for ATP (both CCT rings); Bos taurus [Kafri 2003]
- 0.025 s-1 for ATP (20°C); Escherichia coli [George 2004]
- 0.0275 s-1 for ATP (Mn2+ concentration variable, ATP concentration fixed, Mn-ATP complexes at 1 mM ATP and 0.8 mM Mn2+); Escherichia coli [Diamant 1995]
- 0.035 s-1 for ATP (in the absence of target protein, without cofactor A); Bos taurus [Gao 1994]
- 0.0462 s-1 for ATP (ATP concentration variable, Mn2+ concentration fixed, Mn-ATP complexes at 1 mM ATP and 0.8 mM Mn2+); Escherichia coli [Diamant 1995]
- 0.0565 s-1 for ATP (Mg2+ concentration variable, ATP concentration fixed, Mg-ATP complexes at 1 mM ATP and 0.8 mM Mg2+); Escherichia coli [Diamant 1995]
- 0.06 s-1 for ATP (based on protomers); Allochromatium vinosum [Torres-Ruiz 1992]
- 0.07 s-1 for ATP (authentic and recombinant enzyme); Acetivibrio thermocellus [Cross 1996]
- 0.1 s-1 for ATP; Escherichia coli [Todd 1994]
- 0.1 s-1 for ATP (ATP concentration variable, Mg2+ concentration fixed, Mg-ATP complexes at 1 mM ATP and 0.8 mM Mg2+); Escherichia coli [Diamant 1995]
- 0.1 s-1 for ATP (based on protomers, 1 mM K+); Escherichia coli [Viitanen 1990]
- 0.13 s-1 for ATP; Cereibacter sphaeroides [Terlesky K.C.; Tabita 1991]
- 0.133 s-1 for ATP (in folding reactions containing tubulin target proteins, without cofactor A); Bos taurus [Gao 1994]
- 0.75 s-1 for ATP; Escherichia coli [Terlesky K.C.; Tabita 1991]
- 0.99 s-1 for ATP (37°C); Methanococcus maripaludis [Kusmierczyk 2003a]
- 1 s-1 for ATP (rate per heptamer at 70°C); Thermoanaerobacter brockii [Truscott 1994]
- 9.6 s-1 for ATP (at 100 mM KCl, at pH and 25°C); Pseudomonas phage EL [Bracher 2020]

Specific activity:
- ATPase activity of GroEL in the presence of non-foldable and foldable substrate proteins. Steady-state rates of ATP hydrolysis of 100 nM GroEL/400 nM GroES in the absence or presence of substrate proteins; Escherichia coli [Haldar 2015]
- GroEL ATPase activity is determined in the presence of the co-chaperonin GroES and the Arabidopsis thaliana co-chaperonin cpn20 and its mutants G32A, G130A, L35A, L133A, G24A and L27A; Escherichia coli [Bonshtien 2007]
- alpha16mer, approx. 0.001 mM/min/mg at 90°C, monomer has no ATPase activity; Thermococcus sp. [Yoshida 2002]
- 0.006 µmol/min/mg (ATPase activity at 40°C); Pyrococcus furiosus [Chen 2007]
- 0.0193 µmol/min/mg (at 37°C); Bos taurus [Kubota 1995]
- 0.02 µmol/min/mg (70°C); Sulfurisphaera tokodaii [Nakamura 1997]
- 0.02 µmol/min/mg (at 70°C); Sulfolobus sp. [Yoshida 1998]
- 0.04 µmol/min/mg (ATPase activity at 98°C); Pyrococcus furiosus [Chen 2007]
- 0.04 µmol/min/mg (at 50°C); Thermoanaerobacter brockii [Truscott 1994]
- 0.053 µmol/min/mg (at 37°C); Amoeba proteus [Jung 2001]
- 0.053 µmol/min/mg (the highest ATPase activity is obtained around 88°C); Pyrococcus furiosus [Chen 2007]
- 0.059 µmol/min/mg (at 25°C); Allochromatium vinosum [Torres-Ruiz 1992]
- 0.1 µmol/min/mg (at 80°C); Thermus thermophilus [Taguchi H.; Konishi 1991]
- 0.134 µmol/min/mg (at 37°C); Cereibacter sphaeroides [Terlesky K.C.; Tabita 1991]
- 0.751 µmol/min/mg (at 37°C); Escherichia coli [Terlesky K.C.; Tabita 1991]

Function:
- cavity closure is triggered by ATP binding; Escherichia coli [Hayer-Hartl 2016]
- chaperonins are large ring shaped oligomers that facilitate protein folding by encapsulation within a central cavity. All chaperonins possess flexible C-termini which protrude from the equatorial domain of each subunit into the central cavity. The termini play an important role in the allosteric regulation of the ATPase cycle, in substrate folding and in complex assembly and stability, the termini undergo a heretofore unappreciated conformational cycle which is coupled to the nucleotide state of the enzyme, localization of the termini throughout the nucleotide cycle of the group I chaperonin GroE, molecular dynamics simulations, overview. GroE consists of the GroEL complex, an (alpha7)2 homoligomer with a dual-ring topology, and its homoheptameric cofactor, GroES, which acts as a lid for the GroEL folding chamber; Escherichia coli [Dalton 2015]
- enzyme residues Asp398 and Asp52 play a critical role for ATP hydrolysis of GroEL; Escherichia coli [Koike-Takeshita 2014]
- mechanisms and the structure-function relationships in the complex protein systems, structural dynamics, allostery, and associated conformational rearrangements, overview; Escherichia coli [Skjaerven 2015]
- the allosteric machine movements are choreographed by ATP binding, which triggers concerted tilting and twisting of subunit domains. These movements distort the ring of hydrophobic binding sites and split it apart, potentially unfolding the multiply bound substrate, structural nature of the allosteric action of this double-ring machine. ATP is an allosteric ligand for GroEL, its binding promoting both cooperative (intra-ring) and anti-cooperative (inter-ring) actions. Each equatorial domain houses an ATP binding pocket, and seven of these domains contact each other side by side in each ring. The two rings contact each other back to back in a staggered fashion across the equatorial plane, forming a platform on which the other two domains of the machine undergo major movements in response to ATP binding and hydrolysis The equatorial domains themselves also undergo subtle cooperative movements during the reaction cycle, responsible for the asymmetric behavior of the machine, dictating that only one ring is folding active at a time. GroELuses its apical domains and central cavity, remote from the ATP binding pocket, to supply kinetic assistance to polypeptide folding, allosteric structural changes in an ATP-bound GroEL ring, detailed structure-function and kinetic analysis, overview; Escherichia coli [Saibil 2013]
- the chaperonin GroEL, a cylindrical complex consisting of two stacked heptameric rings, and its lid-like cofactor GroES form a nano-cage in which a single polypeptide chain is transiently enclosed and allowed to fold unimpaired by aggregation. Uncoupling of the GroEL rings and formation of symmetric GroEL:GroES2 complexes is suppressed at physiological ATP:ADP concentration. The asymmetric GroEL:GroES complex represents the main folding active form of the chaperonin. Catalytic mechanism and structure-fucntion relationship, overview; Escherichia coli [Haldar 2015]
- evolution (GroEL belongs to the heat shock family of proteins (HSPs), also known as Hsp60 or Group I chaperonin); Mycoplasma gallisepticum [Tan 2015]
- evolution (the bacterial chaperonin GroEL, with its lid-like cofactor GroES, is the archetypical member of the class of protein folding machines. GroEL belongs to the chaperonins of group I, which are found in bacteria as well as in mitochondria and chloroplasts, the eukaryotic organelles that descend from bacterial endosymbionts); Escherichia coli [Hayer-Hartl 2016]
- evolution (the chaperonins are a family of molecular chaperones present in all three kingdoms of life. They are classified into group I and group II. Group I consists of the bacterial variants (GroEL) and the eukaryotic ones from mitochondria and chloroplasts (Hsp60). Both groups assemble into a dual ring structure, with each ring providing a protective folding chamber for nascent and denatured proteins); Escherichia coli [Skjaerven 2015]
- malfunction (a wider range of newly synthesized proteins aggregated upon rapid loss of GroEL function in a temperature-sensitive GroEL mutant strain. Most GroEL interactors are 35-60 kDa in size, consistent with the volume of the GroEL-GroES cavity. Role of chaperonin in evolution, overview); Escherichia coli [Hayer-Hartl 2016]
- malfunction (cells lacking the zygotic expression of either CCTalpha or CCTdelta show a loss of cell body microtubules, fail to assemble new cilia and die within 2 cell cycles. Loss of CCT subunit activity leads to axoneme shortening and splaying of tips of axonemal microtubules. An epitope-tagged CCTa rescued the gene knockout phenotype and localizes primarily to the tips of cilia); Tetrahymena thermophila [Seixas 2010]
- malfunction (deficiency of subunit cct-4 as well as other enzyme subunits impairs the trafficking of endocytic markers in intestinal cells. Knockout of cct-4 is lethal and results in disorganization of collagens); Caenorhabditis elegans [Chen 2023]
- malfunction (enzyme inactivation leads to a drastically reduced accumulation of the ATP synthase complex); Arabidopsis thaliana [Mao 2015]
- malfunction (reduced levels of stromal Hsp70 severely impair plastid development); Arabidopsis thaliana [Troesch 2015]
- malfunction (reduced levels of stromal Hsp70 severely impair the plastid development); Chlamydomonas reinhardtii [Troesch 2015]
- malfunction (the absence of functional subunit Cpn60alpha1 disrupts the development of the chloroplast which results in defective development of the embryo. The cpn60beta1/beta2 double mutant exhibits an albino phenotype, similar to the cpn60alpha1 single mutant); Arabidopsis thaliana [Zhao 2018a]
- malfunction (the cpn60beta1/beta2 double mutant exhibits an albino phenotype, similar to the cpn60alpha1 single mutant. However, cpn60beta1 single mutant does not show an albino phenotype but have slightly reduced chlorophyll compared to the wild type); Arabidopsis thaliana [Zhao 2018a]
- malfunction (the cpn60beta1/beta2 double mutant exhibits an albino phenotype, similar to the cpn60alpha1 single mutant. However, cpn60beta2 single mutant does not show an albino phenotype but have slightly reduced chlorophyll compared to the wild type); Arabidopsis thaliana [Zhao 2018a]
- metabolism (chaperonins are ATP-dependent nanomachines that facilitate protein folding through complex cycles of complex allosteric articulation); Carboxydothermus hydrogenoformans [An 2016]
- metabolism (the enzyme helps protein folding by undergoing a conformational change from a closed state to an open state); Escherichia coli [Suzuki 2016]
- metabolism (the enzyme is able to suppress the thermal protein inactivation and aggregation in an ATP-dependent manner); Pseudomonas phage OBP [Semenyuk 2016]
- physiological function (chaperonin GroEL is a protein folding machine. Chaperonins are intricate allosteric machines formed of two back-to-back, stacked rings of subunits presenting end cavities lined with hydrophobic binding sites for nonnative polypeptides. Once bound, substrates are subjected to forceful, concerted movements that result in their ejection from the binding surface and simultaneous encapsulation inside a hydrophilic chamber that favors their folding); Escherichia coli [Saibil 2013]
- physiological function (chaperonin Hsp60 may be involved in ameloblastoma development); Homo sapiens [Rodriguez-Vazquez 2021]
- physiological function (protein stability is a major constraint in protein evolution. Buffering mechanisms such as chaperonins are key in alleviating this constraint); Escherichia coli [Tokuriki 2009]
- physiological function (stromal Hsp70 is involved in protection/repair of PSII from high-light damage and maintains deoxyxylulose 5-phosphate synthase in a functional state); Chlamydomonas reinhardtii, Arabidopsis thaliana [Troesch 2015]
- physiological function (the CCT subunits are essential and required for ciliary assembly and maintenance of axoneme structure, especially at the tips of cilia. The enzyme mediates the folding, of a wide range of newly synthesized proteins including tubulin (alpha, beta and gamma) and actin, as quantitatively major substrates); Tetrahymena thermophila [Seixas 2010]
- physiological function (the GroEL-GroES chaperonin machine is a nano-cage for protein folding. GroEL, non-native protein, and GroES undergo ATP-regulated binding and release cycles. GroEL/ES is required for Escherichia coli growth under all conditions, indicating the existence of essential proteins that depend on the chaperonin for folding. While GroEL interacts with a wide range of denatured proteins in vitro, only a limited set of 250 proteins bind stably to GroEL upon translation in vivo, corresponding to about 10% of total Escherichia coli cytosolic proteins and including 67 essential proteins); Escherichia coli [Hayer-Hartl 2016]
- physiological function (the chaperonin GroEL and its cofactor GroES have an essential function in folding a subset of proteins in the bacterial cytosol. GroEL is an ATP-driven macromolecular machine); Escherichia coli [Haldar 2015]
- physiological function (the chaperonin GroEL binds to non-native substrate proteins via hydrophobic interactions, preventing their aggregation, which is minimized at low temperatures); Escherichia coli [Melkani 2012]
- physiological function (the chaperonin functional cycle is powered by ATP binding and hydrolysis, which drives a series of structural rearrangements that enable encapsulation and subsequent release of the substrate protein. Chaperonins have elaborate allosteric mechanisms to regulate their functional cycle. Long-range negative cooperativity between the two rings ensures alternation of the folding chambers. Positive intra-ring cooperativity, which facilitates concerted conformational transitions within the protein subunits of one ring, has only been demonstrated for group I chaperonins); Escherichia coli [Skjaerven 2015]
- physiological function (the double ring-shaped chaperonin GroEL binds a wide range of non-native polypeptides within its central cavity and, together with its cofactor GroES, assists their folding in an ATP-dependent manner); Escherichia coli [Kim 2010]
- physiological function (the enzyme assists the folding of actins, tubulins, and other proteins in an ATP-dependent manner); Saccharomyces cerevisiae [Amit 2010]
- physiological function (the enzyme is absolutely required for folding many essential proteins, including cytoskeletal proteins such as tubulin and actin, as well as cell cycle regulators such as CDC20 and CDH1); Methanococcus maripaludis [Lopez 2015]
- physiological function (the enzyme is essential for plant viability and photoautotrophic growth); Arabidopsis thaliana [Mao 2015]
- physiological function (the enzyme is involved in the primary protein folding pathway during cellular heat shock); Pyrococcus furiosus [Luo 2009]
- physiological function (the enzyme is required for folding of actin, tubulin, and other proteins post-synthesis); Saccharomyces cerevisiae [Pan 2010]
- physiological function (the enzyme is required for formation of a normal chloroplast division apparatus, especially by influencing folding of chloroplast division related proteins and regulating FtsZ polymer dynamics); Arabidopsis thaliana [Zhao 2018a]
- physiological function (the enzyme may regulate vesicle trafficking by promoting the folding of dynamin in addition to its known substrate tubulin. The enzyme is required for the growth and development as well as endocytosis in intestinal cells of Caenorhabditis elegans); Caenorhabditis elegans [Chen 2023]
- physiological function (the enzyme plays a crucial role in folding important players in aerobic respiration such as the beta-subunit of the ATP synthase); Homo sapiens [Wang 2019]
- physiological function (the enzyme plays a key role in mTORC assembly and signaling by folding both mLST8 and Raptor); Homo sapiens [Cuellar 2019]
- physiological function (the enzyme possesses ATPase activity and contributed to the refolding of MG PrpC protein, it is a protective antigen); Mycoplasma gallisepticum [Tan 2015]
- physiological function (the enzyme undergoes nucleotide-dependent conformational switching between double and single rings and functions in aggregation prevention without substrate protein encapsulation); Pseudomonas phage EL [Bracher 2020]
- physiological function (under conditions of high quantities of misfolded protein, the enzyme may act as a remodeling factor of aggregates of non-amyloidal client proteins, reducing the cellular toxicity of the aggregate); Bos taurus [Pouchucq 2018]

Expression:
- GroEL/GroES overexpression doubles the number of accumulating mutations, and promotes the folding of enzyme variants carrying mutations in the protein core and/or mutations with higher destabilizing effects; Escherichia coli [Tokuriki 2009]

Localisation:
- chloroplast; Pisum sativum, Chlamydomonas reinhardtii, Arabidopsis thaliana [Viitanen 1995, Zhang 2016, Mao 2015, Zhao 2018a, Vitlin Gruber 2018]
- cytoplasm; Notothenia coriiceps, Saccharomyces cerevisiae, Homo sapiens, Caenorhabditis elegans [Pucciarelli 2006, Amit 2010, Willison 2018, Chen 2023]
- cytosol; Thermoplasma acidophilum, Bacillus sp. (in: Bacteria), Escherichia coli, Thermococcus kodakarensis, Sulfolobus sp., Acetivibrio thermocellus, Mus musculus, Homo sapiens, Saccharomyces cerevisiae, Bos taurus, Thermoanaerobacter brockii, Cereibacter sphaeroides, Tetrahymena thermophila [Gutsche 2000, Teshima 2000, Higurashi 1999, Izumi 1999, Yoshida 1998, Ranson 1998, Mendoza 1996, Cross 1996, Roseman 1996, Kubota 1995, Todd 1995, Truscott 1994, Gao 1994, Todd 1994, Terlesky K.C.; Tabita 1991, Kafri 2003, Tang 2008, Bonshtien 2007, Seixas 2010, Haldar 2015]
- membrane; Mycoplasma gallisepticum [Tan 2015]
- mitochondrion; Homo sapiens, Trypanosoma cruzi, Escherichia coli [Wadhwa 2005, Fernandes 2005, Bross 2008, Wang 2019]
- mitochondrion (CPN10 colocalizes with the GroES homologue CPN60.2); Leishmania donovani [Zamora-Veyl 2005]
- mitochondrion (GroES homologue CPN60.2); Leishmania donovani [Zamora-Veyl 2005]
- mitosome; Entamoeba histolytica [van der Giezen 2005]
- nucleolus; Homo sapiens [Willison 2018]
- nucleus (cell nucleus of the plexiform subtype of conventional ameloblastoma); Homo sapiens [Rodriguez-Vazquez 2021]
- plasma membrane; Homo sapiens [Willison 2018, Rodriguez-Vazquez 2021]
- plastid; Chlamydomonas reinhardtii, Pisum sativum, Arabidopsis thaliana, Brassica napus [Troesch 2015]
- plastid stroma; Chlamydomonas reinhardtii, Arabidopsis thaliana [Troesch 2015]

Enzyme: EC 5.6.1.7: chaperonin ATPase.

References:
[Gutsche 2000] Gutsche, I.; Mihalache, O.; Baumeister, W. ATPase cycle of an archael chaperonin (2000), J. Mol. Biol., 300, 187-196.
[Teshima 2000] Teshima, T.; Kohda, J.; Kondo, A.; Yohda, M.; Tamura, a.; Fukuda, H. Affinity purification of fusion chaperonin Cpn60-(His)6 from thermophilic bacterium Bacillus strain MS and its use in facilitating protein refolding and preventing heat denaturation (2000), Biotechnol. Prog., 16, 442-446.
[Higurashi 1999] Higurashi, T.; Nosaka, K.; Mizobata, T.; Nagai, J.; Kawata, Y. Unfolding and refolding of Escherichia coli chaperonin GroES is expressed by a three-state model (1999), J. Mol. Biol., 291, 703-713.
[Izumi 1999] Izumi, M.; Fujiwara, S.; Takagi, M.; Kanaya, S.; Imanaka, T. Isolation and characterization of a second subunit of molecular chaperonin from Pyrococcus kodakaraensis KOD1: analysis of an ATPase-deficient mutant enzyme (1999), Appl. Environ. Microbiol., 65, 1801-1805.
[Yoshida 1998] Yoshida, T.; Yohda, M.; Suzuki, M.; Yazaki, K.; Miura, K-I.; Endo, I. Characterization of homo-oligomeric complexes of alpha and beta chaperonin subunits from the acidothermophilic archaeon, Sulfolobus sp. strain 7 (1998), Biochem. Biophys. Res. Commun., 242, 640-647.
[Ranson 1998] Ranson, N.A.; White, H.E.; Saibil, H.R. Chaperonins (1998), Biochem. J., 333, 233-242.
[Mendoza 1996] Mendoza, J.A.; Warren, T.; Dulin, P. The ATPase activity of chaperonin GroEL is highly stimulated at elevated temperatures (1996), Biochem. Biophys. Res. Commun., 229, 271-274.
[Cross 1996] Cross, S.J.; Cirulea, A.; Poomputsa, K.; Romaniec, M.P.; Freedman, R.B. Thermostable chaperonin from Clostridium thermocellum (1996), Biochem. J., 316, 615-622.
[Roseman 1996] Roseman, A.M.; Chen, S.; White, H.; Braig, K.; Saibil, H.R. The chaperonin ATPase cycle: mechanism of allosteric switching and movements of substrate-binding domains in GroEL (1996), Cell, 87, 241-251.
[Kubota 1995] Kubota, H.; Hynes, G.; Willison, K. the chaperonin containing t-complex polypeptide 1 (TCP-1). Multisubunit machinery assisting in protein folding and assembly in the eukaryotic cytosol (1995), Eur. J. Biochem., 230, 3-16.
[Diamant 1995] Diamant, S.; Azem, A.; Weiss, C.; Gouloubinoff, P. Effect of free and ATP-bound magnesium and manganese ions on the ATPase activity of chaperonin GroEL (1995), Biochemistry, 34, 273-277.
[Viitanen 1995] Viitanen, P.V.; Schmidt, M.; Buchner, J.; Suzuki, T.; Vierling, E.; Dickson, R.; Lorimer, G.H.; Gatenby, A.; Soll, J. Functional characterization of the higher plant chloroplast chaperonins (1995), J. Biol. Chem., 270, 18158-18164.
[Todd 1995] Todd, M.J.; Lorimer, G.H. Stability of the asymmetric Escherichia coli chaperonin complex (1995), J. Biol. Chem., 270, 5388-5394.
[Truscott 1994] Truscott, K.N.; Hoj, P.B.; Scopes, R.K. Purification and characterization of chaperonin 60 and chaperonin 10 from the anaerobic thermophile Thermoanaerobacter brockii (1994), Eur. J. Biochem., 222, 277-284.
[Gao 1994] Gao, Y.; Melki, R.; Walden, P.D.; Lewis, S.A.; Ampe, C.; Rommelaere, H.; Vandekerckhove, J.; Cowan, N.J. A novel cochaperonin that modulates the ATPase activity of cytoplasmic chaperonin (1994), J. Cell Biol., 125, 989-996.
[Todd 1994] Todd, M.J.; Viitanen, P.V.; Lorimer, G.H. Dynamics of the cochaperonin ATPase cycle: implications for facilitated protein folding (1994), Science, 265, 659-666.
[Torres-Ruiz 1992] Torres-Ruiz, J.A.; McFadden, B.A. Purification and characterization of chaperonin 10 from Chromatium vinosum (1992), Arch. Biochem. Biophys., 295, 172-179.
[Taguchi H.; Konishi 1991] Taguchi H.; Konishi, J.; Ishi, N.; Yoshida, M. A chaperonin from a thermophilic bacterium, Thermus thermophilus, that controls refoldings of several thermophilic enzymes (1991), J. Biol. Chem., 266, 22411-22418.
[Terlesky K.C.; Tabita 1991] Terlesky K.C.; Tabita, F.R. Purification and characterization of the chaperonin 10 and chaperonin 60 proteins from Rhodobacter sphaeroides (1991), Biochemistry, 30, 8181-8186.
[Viitanen 1990] Viitanen, P.V.; Lubben, T.H.; Reed, J.; Goloubinoff, P.; O'Keefe, D.P.; Lorimer, G.H. Chaperonin-facilitated refolding of ribulosebisphosphate carboxylase and ATP hydrolysis by chaperonin 60 (groel) are K+ dependent (1990), Biochemistry, 29, 5665-5671.
[George 2004] George, R.; Kelly, S.M.; Price, N.C.; Erbse, A.; Fisher, M.; Lund, P.A. Three GroEL homologues from Rhizobium leguminosarum have distinct in vitro properties (2004), Biochem. Biophys. Res. Commun., 324, 822-828.
[Kusmierczyk 2003a] Kusmierczyk, A.R.; Martin, J. Nucleotide-dependent protein folding in the type II chaperonin from the mesophilic archaeon Methanococcus maripaludis (2003), Biochem. J., 371, 669-673.
[Kafri 2003] Kafri, G.; Horovitz, A. Transient kinetic analysis of ATP-induced allosteric transitions in the eukaryotic chaperonin containing TCP-1 (2003), J. Mol. Biol., 326, 981-987.
[Yoshida 2002] Yoshida, T.; Ideno, A.; Suzuki, R.; Yohda, M.; Maruyama, T. Two kinds of archaeal group II chaperonin subunits with different thermostability in Thermococcus strain KS-1 (2002), Mol. Microbiol., 44, 761-769.
[Jung 2001] Jung, G.H.; Ahn, T.I. Purification and characterization of the GroESLx chaperonins from the symbiotic X-bacteria in Amoeba proteus (2001), Protein Expr. Purif., 23, 459-467.
[Wadhwa 2005] Wadhwa, R.; Takano, S.; Kaur, K.; Aida, S.; Yaguchi, T.; Kaul, Z.; Hirano, T.; Taira, K.; Kaul, S.C. Identification and characterization of molecular interactions between mortalin/mtHsp70 and HSP60 (2005), Biochem. J., 391, 185-190.
[Pucciarelli 2006] Pucciarelli, S.; Parker, S.K.; Detrich, H.W.; Melki, R. Characterization of the cytoplasmic chaperonin containing TCP-1 from the Antarctic fish Notothenia coriiceps (2006), Extremophiles, 10, 537-549.
[Fernandes 2005] Fernandes, M.; Silva, R.; Roessle, S.C.; Bisch, P.M.; Rondinelli, E.; Urmenyi, T.P. Gene characterization and predicted protein structure of the mitochondrial chaperonin HSP10 of Trypanosoma cruzi (2005), Gene, 349, 135-142.
[Zamora-Veyl 2005] Zamora-Veyl, F.B.; Kroemer, M.; Zander, D.; Clos, J. Stage-specific expression of the mitochondrial co-chaperonin of Leishmania donovani, CPN10 (2005), Kinetoplastid Biol. Dis., 4, 3.
[van der Giezen 2005] van der Giezen, M.; Leon-Avila, G.; Tovar, J. Characterization of chaperonin 10 (Cpn10) from the intestinal human pathogen Entamoeba histolytica (2005), Microbiology, 151, 3107-3115.
[Nakamura 1997] Nakamura, N.; Taguchi, H.; Ishii, N.; Yoshida, M.; Suzuki, M.; Endo, I.; Miura, K.; Yohda, M. Purification and molecular cloning of the group II chaperonin from the acidothermophilic archaeon, Sulfolobus sp. strain 7 (1997), Biochem. Biophys. Res. Commun., 236, 727-732.
[Tang 2008] Tang, Y.C.; Chang, H.C.; Chakraborty, K.; Hartl, F.U.; Hayer-Hartl, M. Essential role of the chaperonin folding compartment in vivo (2008), EMBO J., 27, 1458-1468.
[Chen 2007] Chen, H.Y.; Chu, Z.M.; Ma, Y.H.; Zhang, Y.; Yang, S.L. Expression and characterization of the chaperonin molecular machine from the hyperthermophilic archaeon Pyrococcus furiosus (2007), J. Basic Microbiol., 47, 132-137.
[Bonshtien 2007] Bonshtien, A.L.; Weiss, C.; Vitlin, A.; Niv, A.; Lorimer, G.H.; Azem, A. Significance of the N-terminal domain for the function of chloroplast cpn20 chaperonin (2007), J. Biol. Chem., 282, 4463-4469.
[Bross 2008] Bross, P.; Naundrup, S.; Hansen, J.; Nielsen, M.N.; Christensen, J.H.; Kruh?ffer, M.; Palmfeldt, J.; Corydon, T.J.; Gregersen, N.; Ang, D.; Georgopoulos, C.; Nielsen, K.L. The Hsp60-(p.V98I) mutation associated with Hereditary Spastic Paraplegia SPG13 compromises chaperonin function both in vitro and in vivo (2008), J. Biol. Chem., 283, 15694-15700.
[Luo 2009] Luo, H.; Laksanalamai, P.; Robb, F.T. An exceptionally stable group II chaperonin from the hyperthermophile Pyrococcus furiosus (2009), Arch. Biochem. Biophys., 486, 12-18.
[Pan 2010] Pan, X.; Reissman, S.; Douglas, N.R.; Huang, Z.; Yuan, D.S.; Wang, X.; McCaffery, J.M.; Frydman, J.; Boeke, J.D. Trivalent arsenic inhibits the functions of chaperonin complex (2010), Genetics, 186, 725-734.
[Amit 2010] Amit, M.; Weisberg, S.J.; Nadler-Holly, M.; McCormack, E.A.; Feldmesser, E.; Kaganovich, D.; Willison, K.R.; Horovitz, A. Equivalent mutations in the eight subunits of the chaperonin CCT produce dramatically different cellular and gene expression phenotypes (2010), J. Mol. Biol., 401, 532-543.
[Kim 2010] Kim, S.Y.; Miller, E.J.; Frydman, J.; Moerner, W.E. Action of the chaperonin GroEL/ES on a non-native substrate observed with single-molecule FRET (2010), J. Mol. Biol., 401, 553-563.
[Tokuriki 2009] Tokuriki, N.; Tawfik, D.S. Chaperonin overexpression promotes genetic variation and enzyme evolution (2009), Nature, 459, 668-673.
[Seixas 2010] Seixas, C.; Cruto, T.; Tavares, A.; Gaertig, J.; Soares, H. CCTalpha and CCTdelta chaperonin subunits are essential and required for cilia assembly and maintenance in Tetrahymena (2010), PLoS ONE, 5, e10704.
[Tan 2015] Tan, L.; Hu, M.; Yu, S.; Wang, X.; Lu, F.; Liu, F.; Qiu, X.; Song, C.; Sun, Y.; Ding, C. Characterization of the chaperonin GroEL in Mycoplasma gallisepticum (2015), Arch. Microbiol., 197, 235-244.
[Melkani 2012] Melkani, G.C.; Sielaff, R.; Zardeneta, G.; Mendoza, J.A. Interaction of oxidized chaperonin GroEL with an unfolded protein at low temperatures (2012), Biosci. Rep., 32, 299-303.
[Skjaerven 2015] Skjaerven, L.; Cuellar, J.; Martinez, A.; Valpuesta, J.M. Dynamics, flexibility, and allostery in molecular chaperonins (2015), FEBS Lett., 589, 2522-2532.
[Koike-Takeshita 2014] Koike-Takeshita, A.; Mitsuoka, K.; Taguchi, H. Asp-52 in combination with Asp-398 plays a critical role in ATP hydrolysis of chaperonin GroEL (2014), J. Biol. Chem., 289, 30005-30011.
[Saibil 2013] Saibil, H.R.; Fenton, W.A.; Clare, D.K.; Horwich, A.L. Structure and allostery of the chaperonin GroEL (2013), J. Mol. Biol., 425, 1476-1487.
[Haldar 2015] Haldar, S.; Gupta, A.J.; Yan, X.; Milicic, G.; Hartl, F.U.; Hayer-Hartl, M. Chaperonin-assisted protein folding: relative population of asymmetric and symmetric GroEL:GroES complexes (2015), J. Mol. Biol., 427, 2244-2255.
[Dalton 2015] Dalton, K.M.; Frydman, J.; Pande, V.S. The dynamic conformational cycle of the group I chaperonin C-termini revealed via molecular dynamics simulation (2015), PLoS ONE, 10, e0117724.
[Hayer-Hartl 2016] Hayer-Hartl, M.; Bracher, A.; Hartl, F.U. The GroEL-GroES chaperonin machine: a nano-cage for protein folding (2016), Trends Biochem. Sci., 41, 62-76.
[Semenyuk 2016] Semenyuk, P.I.; Orlov, V.N.; Sokolova, O.S.; Kurochkina, L.P. New GroEL-like chaperonin of bacteriophage OBP Pseudomonas fluorescens suppresses thermal protein aggregation in an ATP-dependent manner (2016), Biochem. J., 473, 2383-2393 .
[Willison 2018] Willison, K.R. The structure and evolution of eukaryotic chaperonin-containing TCP-1 and its mechanism that folds actin into a protein spring (2018), Biochem. J., 475, 3009-3034 .
[Troesch 2015] Troesch, R.; Muehlhaus, T.; Schroda, M.; Willmund, F. ATP-dependent molecular chaperones in plastids - more complex than expected (2015), Biochim. Biophys. Acta, 1847, 872-888 .
[Suzuki 2016] Suzuki, Y.; Yura, K. Conformational shift in the closed state of GroEL induced by ATP-binding triggers a transition to the open state (2016), Biophys. Physicobiol., 13, 127-134 .
[Zhang 2016] Zhang, S.; Zhou, H.; Yu, F.; Bai, C.; Zhao, Q.; He, J.; Liu, C. Structural insight into the cooperation of chloroplast chaperonin subunits (2016), BMC Biol., 14, 29 .
[An 2016] An, Y.J.; Rowland, S.E.; Robb, F.T.; Cha, S.S. Purification, crystallization, and preliminary X-ray crystallographic analysis of the group III chaperonin from Carboxydothermus hydrogenoformans (2016), J. Microbiol., 54, 440-444 .
[Lopez 2015] Lopez, T.; Dalton, K.; Frydman, J. The mechanism and function of group II chaperonins (2015), J. Mol. Biol., 427, 2919-2930 .
[Mao 2015] Mao, J.; Chi, W.; Ouyang, M.; He, B.; Chen, F.; Zhang, L. PAB is an assembly chaperone that functions downstream of chaperonin 60 in the assembly of chloroplast ATP synthase coupling factor 1 (2015), Proc. Natl. Acad. Sci. USA, 112, 4152-4157 .
[Pouchucq 2018] Pouchucq, L.; Lobos-Ruiz, P.; Araya, G.; Valpuesta, J.M.; Monasterio, O. The chaperonin CCT promotes the formation of fibrillar aggregates of gamma-tubulin (2018), Biochim. Biophys. Acta Proteins Proteom., 1866, 519-526.
[Chen 2023] Chen, Y.; Kang, J.; Zhen, R.; Zhang, L.; Chen, C. A genome-wide CRISPR screen identifies the CCT chaperonin as a critical regulator of vesicle trafficking (2023), FASEB J., 37, e22757.
[Zhao 2018a] Zhao, Q.; Liu, C. Chloroplast chaperonin An intricate protein folding machine for photosynthesis (2018), Front. Mol. Biosci., 4, 98.
[Vitlin Gruber 2018] Vitlin Gruber, A.; Vugman, M.; Azem, A.; Weiss, C.E. Reconstitution of pure chaperonin hetero-oligomer preparations in vitro by temperature modulation (2018), Front. Mol. Biosci., 5, 5-5.
[Rodriguez-Vazquez 2021] Rodriguez-Vazquez, M.; Muniz-Lino, M.A.; Shibayama, M.; Cruz-Tapia, R.O.; Portilla-Robertson, J.; Ortiz-Garcia, J.Z.; Martinez-Ricardez, A.L.; Liceaga-Escalera, C.; Rodriguez, M.A. Overexpression and extra-mitochondrial localization of the chaperonin Hsp60 in ameloblastoma (2021), J. Oral Biosci., 63, 271-277.
[Cuellar 2019] Cuellar, J.; Ludlam, W.G.; Tensmeyer, N.C.; Aoba, T.; Dhavale, M.; Santiago, C.; Bueno-Carrasco, M.T.; Mann, M.J.; Plimpton, R.L.; Makaju, A.; Franklin, S.; Willardson, B.M.; Valpuesta, J.M. Structural and functional analysis of the role of the chaperonin CCT in mTOR complex assembly (2019), Nat. Commun., 10, 2865.
[Bracher 2020] Bracher, A.; Paul, S.S.; Wang, H.; Wischnewski, N.; Hartl, F.U.; Hayer-Hartl, M. Structure and conformational cycle of a bacteriophage-encoded chaperonin (2020), PLoS ONE, 15, e0230090.
[Wang 2019] Wang, J.; Enriquez, A.S.; Li, J.; Rodriguez, A.; Holguin, B.; Von Salzen, D.; Bhatt, J.M.; Bernal, R.A. MitCHAP-60 and hereditary spastic paraplegia SPG-13 arise from an inactive hsp60 chaperonin that fails to fold the ATP synthase beta-subunit (2019), Sci. Rep., 9, 12300.